# DsdC regulon

Organism: Escherichia coli K-12 MG1655
Source: RegulonDB 14.5
Regulator type: transcription factor
Targets: 3 genes (2 activated, 1 repressed, 0 both)
Site symmetry: inverted-repeat

In the presence of d-serine, the "D-serine deaminase" protein, DsdC, activates the transcription of genes involved in d-serine detoxification, and in the absence of the metabolite it is autorepressed . DsbC belongs to the LysR family of bacterial transcriptional regulators and contains a possible helix-turn-helix motif for DNA binding in the C-terminal domain. This protein shows 50% similarity to the GcvA protein. The dsbC gene is located next to an operon ( dsdXA ) regulated by DsbC, but facing in the opposite direction. The activation effect of DsdC on this operon is enhanced by CRP, but CRP cannot act alone on the operon A DNA-binding site recognized by the dimer of DsbC has not been identified.

Regulated transcription units and genes:
- dsdXA (promoter dsdXp, sigma70): dsdX, D-serine transporter; dsdA, D-serine ammonia-lyase
    activator when bound to D-serine; weak evidence (gene expression analysis). PMID 7592420, 3015868
- dsdC (promoter dsdCp, sigma70): dsdC, DNA-binding transcriptional dual regulator DsdC
    repressor when bound to D-serine; weak evidence (gene expression analysis). PMID 6296057
- dsdA (promoter dsdAp, sigma70): dsdA, D-serine ammonia-lyase
    activator when bound to D-serine; weak evidence (gene expression analysis). PMID 7592420

Encoded by: dsdC
Also called: DsdC
Active forms: DsdC-D-serine DNA-binding transcriptional dual regulator
Effectors that activate it: D-serine
